MNXR115647: asparaginyl-tRNA synthase (glutamine-hydrolyzing)

Reaction: an L-asparaginyl-[tRNAAsn] (MNXM163775) + ADP (MNXM40333) + L-glutamate (MNXM741173) + phosphate (MNXM9) = L-glutamine (MNXM37) + ATP (MNXM3) + an L-aspartyl-[tRNAAsx] (MNXM730164) + H2O (WATER)
Not balanced or not checked.
EC numbers: 6.3.5.6 (asparaginyl-tRNA synthase (glutamine-hydrolyzing))

The same reaction in each source database:
- MetaCyc 6.3.5.6-RXN: L-glutamine + an L-aspartyl-[tRNAAsn] + ATP + H2O => L-glutamate + an L-asparaginyl-[tRNAAsn] + phosphate + ADP + H+
